CBLL2
Type: protein
Organism: Homo sapiens
Identifier: Q8N7E2
Protein name: E3 ubiquitin-protein ligase CBLL2

Curated causal relations that act on it:
- Ub:E2 (complex: E2 conjugating enzyme, Ubiquitin) up-regulates the activity of CBLL2 by ubiquitination.
  Evidence (PMID 34199813; Homo sapiens): The ubiquitination process is mediated sequentially by three classes of enzymes consisting of a Ub-activating enzyme E1, a Ub-conjugating enzyme E2, and a Ub ligase E3. Ub is first activated by E1 in an adenosine 5′-triphosphate (ATP)-dependent manner t